Two transition states of the glycogen shunt and two steady states of gene expression support metabolic flexibility and the Warburg effect in cancer
Two transition states of the glycogen shunt and two steady states of gene expression support metabolic flexibility and the Warburg effect in cancer. Douglas L Rothman, et al. Neoplasia. 2021 Sep;23(9):879-886. PMC8322124, F2

Metabolic fluxes and glycolytic enzyme isoforms in the Respiration and Glycolysis StatesRespiration State (low glucose, normal O2). In the Respiration State gluconeogenic enzymes such as fructose 1, 6 bis phosphatase (FBPase) are active and supply G6P for the pentose phosphate pathway. Other metabolic pathways are optimized to obtain energy by oxidation of non glucose substrates such as blood lactate, lipids, ketones, and acetate. Although glycolysis does not take place the activities of hexokinase, phosphofructokinase and other glycolytic enzymes in the upper portion of the pathway are high. The activity of enzymes in the lower portion of the glycolytic pathway are reduced, and the expressed isoforms of pyruvate kinase (e.g., PKM1) are insensitive to allosteric activation to prevent futile cycles.Glycolysis State (high glucose, low O2). After extended exposure to high glucose cancer cells in the Respiration state will replace (through gene expression and post translational mechanisms) their glycolytic enzyme isoforms, such as HK1, and PKM2, with isoforms characteristic of cancer cells such as HK2, and PKM2. In addition, the glycogen shunt and FBPase are suppressed, resulting in net ATP synthesis in glycolysis at the normal 2 ATP synthesized per glucose phosphorylated ratio. The PKM2 isoform is highly sensitive to being activated allosterically by FBP, and has similar kinetics as PyK1 in yeast (). As a consequence of these isoform changes the glycolytic pathway is stabilized without the need for the glycogen shunt, as are pathways connected to it at branch points such as the pentose phosphate pathway at G6P.VHK, flux through HK; Vshunt, flux through glycogen shunt; VPPP, flux through pentose phosphate pathway, VPFK1 flux through PFK; VFBPase, flux through FBPase, VPEPCK – flux through phosphoenol pyruvate carboxykinase, VPKM1, flux through pyruvate kinase M1;, VPKM2 flux through pyruvate kinase M2, Mito, mitochondrion.
